blood vessel morphogenesis enabled by aggf1 Drer
Organism: Danio rerio
Type: Gene Ontology causal activity model

Activities:
1. activity of aggf1 [PMID 40035560]
   is causally upstream of or within blood vessel morphogenesis [PMID 40035560]

2. activity of srsf6a [PMID 40035560]
   is causally upstream of or within blood vessel morphogenesis [PMID 40035560]

3. activity of srsf6b [PMID 40035560]
   is causally upstream of or within blood vessel morphogenesis [PMID 40035560]

Gene products: aggf1, srsf6a, srsf6b